tRNA(His) (cpd11914) in ModelSEED biochemistry

formula C10H12N5O3R, charge 0, mass 251.0

KEGG C01643; BiGG trnahis

Formed in:
- 4.2 ATP + 0.05 L-Lysyl-tRNA + 0.13 L-Alanyl-tRNA + 0.07 L-Leucyl-tRNA + 0.03 L-Arginyl-tRNA + 0.04 Gln-tRNA(Gln) + 0.2 Glycyl-tRNA(Gly) + 0.02 L-Methionyl-tRNA + 0.04 L-Seryl-tRNA(Ser) + 0.08 L-Valyl-tRNA(Val) + 0.04 L-Prolyl-tRNA(Pro) + 0.02 L-Tyrosyl-tRNA(Tyr) + 0.04 L-Aspartyl-tRNA(Asp) + 0.04 L-Glutamyl-tRNA-Glu + 0.01 L-Histidyl-tRNA(His) + 0.05 L-Threonyl-tRNA(Thr) + 0.02 L-Cysteinyl-tRNA(Cys) + 0.05 L-Isoleucyl-tRNA(Ile) + 0.04 Asn-tRNA(Asn) + 0.02 L-Phenylalanyl-tRNA(Phe) + 0.01 L-Tryptophanyl-tRNA(Trp) <=> 4.2 ADP + 4.2 Phosphate + 0.0988 Protein + 0.02 tRNA(Tyr) + 0.13 tRNA(Ala) + 0.03 tRNA(Arg) + 0.04 tRNA(Asn) + 0.04 tRNA(Asp) + 0.02 tRNA(Cys) + 0.04 tRNA(Gln) + 0.04 tRNA-Glu + 0.2 tRNA(Gly) + 0.01 tRNA(His) + 0.05 tRNA(Ile) + 0.07 tRNA(Leu) + 0.05 tRNA(Lys) + 0.02 tRNA(Met) + 0.02 tRNA(Phe) + 0.04 tRNA(Pro) + 0.04 tRNA(Ser) + 0.05 tRNA(Thr) + 0.01 tRNA(Trp) + 0.08 tRNA(Val) (rxn12192)
- 19974 H2O + 19944 GTP + 1083 L-Alanyl-tRNA + 777 L-Leucyl-tRNA + 449 L-Arginyl-tRNA + 524 Gln-tRNA(Gln) + 934 Glycyl-tRNA(Gly) + 257 L-Methionyl-tRNA + 598 L-Seryl-tRNA(Ser) + 596 L-Valyl-tRNA(Val) + 436 L-Prolyl-tRNA(Pro) + 253 L-Tyrosyl-tRNA(Tyr) + 660 L-Aspartyl-tRNA(Asp) + 612 L-Glutamyl-tRNA-Glu + 177 L-Histidyl-tRNA(His) + 566 L-Threonyl-tRNA(Thr) + 107 L-Cysteinyl-tRNA(Cys) + 506 L-Isoleucyl-tRNA(Ile) + 507 Asn-tRNA(Asn) + 330 L-Phenylalanyl-tRNA(Phe) + 125 L-Tryptophanyl-tRNA(Trp) + 505 L-Lysine-tRNA (Lys) <=> 19944 Phosphate + 19944 GDP + 28346 H+ + 253 tRNA(Tyr) + 1083 tRNA(Ala) + 449 tRNA(Arg) + 507 tRNA(Asn) + 660 tRNA(Asp) + 107 tRNA(Cys) + 524 tRNA(Gln) + 612 tRNA-Glu + 934 tRNA(Gly) + 177 tRNA(His) + 506 tRNA(Ile) + 777 tRNA(Leu) + 505 tRNA(Lys) + 257 tRNA(Met) + 330 tRNA(Phe) + 436 tRNA(Pro) + 598 tRNA(Ser) + 566 tRNA(Thr) + 125 tRNA(Trp) + 596 tRNA(Val) + protein for shewanella MR-1 (aerobic growth) (rxn13742)
- L-Histidyl-tRNA(His) <=> tRNA(His) + L-Histidine_biomass (rxn31128)
- L-Histidyl-tRNA(His) <=> tRNA(His) + C00135_biomass (rxn31621)
Consumed in:
- ATP + L-Histidine + tRNA(His) <=> PPi + AMP + H+ + L-Histidyl-tRNA(His) (rxn06439, EC 6.1.1.21)